Curated chemical-gene interactions, Comparative Toxicogenomics Database
Organism: Salmo salar

Effects on cell and tissue processes:
- [[Chlorpyrifos co-treated with Arachidonic Acid] results in increased monoacylglycerol biosynthetic process] which results in increased abundance of the compound, in Hepatocytes (PMID 31536758)
- [[Chlorpyrifos co-treated with Eicosapentaenoic Acid] results in increased monoacylglycerol biosynthetic process] which results in increased abundance of the compound, in Hepatocytes (PMID 31536758)
- [Chlorpyrifos results in increased monoacylglycerol biosynthetic process] which results in increased abundance of the compound, in Hepatocytes (PMID 31536758)

Compound: 2-oleoylglycerol (MeSH C505247)
